2-deoxy-D-ribofuranose 5-phosphate(2-)
Type: small molecule
Organism: Homo sapiens
Identifier: CHEBI:62877

Curated causal relations that act on it:
1. DERA (Deoxyribose-phosphate aldolase) down-regulates the quantity of 2-deoxy-D-ribofuranose 5-phosphate(2-) (small molecule) by chemical modification.
  Evidence (PMID 25229427; Homo sapiens): Deoxyribose-phosphate aldolase (EC 4.1.2.4), which converts 2-deoxy-d-ribose-5-phosphate into glyceraldehyde-3-phosphate and acetaldehyde, belongs to the core metabolism of living organisms. his study provides the first experimental evidence that DERA, which is mainly expressed in lung, liver and colon, is the human deoxyribose phosphate aldolase.